Organism: Homo sapiens

Subunits:
Chromosome transmission fidelity protein 18 homolog (CHTF18, UniProt Q8WVB6). Chromosome cohesion factor involved in sister chromatid cohesion and fidelity of chromosome transmission. Component of one of the cell nuclear antigen loader complexes, CTF18-replication factor C (CTF18-RFC), which consists of CTF18, CTF8, DCC1, RFC2, RFC3, RFC4 and RFC5. The CTF18-RFC complex binds to single-stranded and primed DNAs and has weak ATPase activity that is stimulated by the presence of primed DNA, replication protein A (RPA) and by proliferating cell nuclear antigen (PCNA). The CTF18-RFC complex catalyzes the ATP-dependent loading of PCNA onto primed and gapped DNA. It also interacts with and stimulates DNA polymerase POLH.
Replication factor C subunit 2 (RFC2, UniProt P35250). The elongation of primed DNA templates by DNA polymerase delta and epsilon requires the action of the accessory proteins proliferating cell nuclear antigen (PCNA) and activator 1. This subunit binds ATP (By similarity).
Replication factor C subunit 3 (RFC3, UniProt P40938). The elongation of primed DNA templates by DNA polymerase delta and epsilon requires the action of the accessory proteins proliferating cell nuclear antigen (PCNA) and activator 1.
Replication factor C subunit 4 (RFC4, UniProt P35249). The elongation of primed DNA templates by DNA polymerase delta and epsilon requires the action of the accessory proteins proliferating cell nuclear antigen (PCNA) and activator 1. This subunit may be involved in the elongation of the multiprimed DNA template.
Replication factor C subunit 5 (RFC5, UniProt P40937). The elongation of primed DNA templates by DNA polymerase delta and epsilon requires the action of the accessory proteins proliferating cell nuclear antigen (PCNA) and activator 1.

Enzyme or complex: CHL12-RFC2-5 complex